MNXR164461: reaction in the MetaNetX namespace

Reaction: a [fatty acid-binding protein] (MNXM1096803) + a fatty acid (MNXM739618) = an acyl-[fatty acid-binding protein] (MNXM1096804)
Not balanced or not checked.

The same reaction in each source database:
- MetaCyc RXN-19808: a [fatty acid-binding protein] + a fatty acid => an acyl-[fatty acid-binding protein]
